3',5'-nucleoside bisphosphate phosphatase
KEGG ortholog K07053
EC: 3.1.3.97

## Reactions catalysed
- Adenosine 3',5'-bisphosphate + H2O <=> AMP + Orthophosphate (R00188)
- Nucleoside 3',5'-bisphosphate + H2O <=> Nucleoside 5'-phosphate + Orthophosphate (R11188)

## Functional classification
- KEGG Orthology (KO) > Not Included in Pathway or Brite > Unclassified: metabolism > Enzymes with EC numbers
- Enzymes > 3. Hydrolases > 3.1  Acting on ester bonds > 3.1.3  Phosphoric-monoester hydrolases > 3.1.3.97  3',5'-nucleoside bisphosphate phosphatase

## Genes in model organisms
- Arabidopsis thaliana (thale cress): AT2G13840
- Escherichia coli K-12 MG1655: rnm
- Oryza sativa japonica (Japanese rice): 107276601, 4331911
- Pseudomonas aeruginosa PAO1: PA3200

## Cross-references
- COG: COG0613
- GO: 0097657

## References
- Cummings JA et al. Prospecting for unannotated enzymes: discovery of a 3',5'-nucleotide bisphosphate phosphatase within the amidohydrolase superfamily. Biochemistry 53:591-600 (2014) doi:10.1021/bi401640r
